Proguanil
Mus musculus, Comparative Toxicogenomics Database, MeSH D002727

Effects on cell and tissue processes:
- Proguanil inhibits the reaction [INS protein results in increased establishment of protein localization to plasma membrane], in 3T3-L1 Cells (PMID 30591588)
- Proguanil inhibits the reaction [[INS protein results in increased establishment of protein localization to plasma membrane] which affects the localization of SLC2A4 protein], in 3T3-L1 Cells (PMID 30591588)
- Proguanil inhibits the reaction [oligomycin A results in increased negative regulation of ATP biosynthetic process], in Myocytes, Cardiac, Cell Line (PMID 28942281)
- Proguanil inhibits the reaction [Oxygen deficiency results in increased negative regulation of ATP biosynthetic process], in Myocytes, Cardiac, Cell Line (PMID 28942281)
- Proguanil results in decreased positive regulation of mitochondrial membrane potential, in Myocytes, Cardiac, Cell Line (PMID 28942281)
